Organism: Arabidopsis thaliana
Source: PlantGSEA

Genes (49):
ARP9, AT4G15690, AT2G05540, AT4G21870, AT5G59330, RL6, TI2, AT2G16660, AT1G48570, ECB2, SQP1, AT4G15700, FLP, AT5G01870, PRIN2, AIR3, AT5G18600, AT5G64110, FLN2, AT1G66100, GSTU1, AT3G62950, AT1G76240, AT3G16670, NIT4,
CYP81D11, RTFL5, ACS4, CDEF1, AT2G43590, AT5G03130, AT5G02540, EMB2745, THI2.2, AT3G02480, PGL5, AT3G05730, AT5G24240, GASA1, AT1G56150, BGAL1, AT3G20370, AT5G45840, AT3G51870, NET3A, PTAC12, PDE340, BR6OX2, bZIP1

Gene set: HORIGUCHI_GRA-D-MUTANT_DN
Downregulated commonly in the gra-D mutants and located outside of the duplications. (Table S3 PubmedID:19508432)
Collection: Literature
